Regulon: SMb20014 regulon
Species: Mesorhizobium sp. BNC1
Database: RegPrecise 3
Biological process: Sugar utilization
Regulator family: LacI
Regulator locus tag: Meso_0262
Regulog: SMb20014 - Rhizobiales
Regulator type: Transcription factor
Regulation mode: repressor
Size: 6 genes in 1 operons
Method: comparative genomics reconstruction; positions are relative to the first gene's start codon

Regulated operons:
- SMc20018-SMc20017-SMb20016-SMb20015-SMb20014-SMb0013. Site: AATTGAAATCGATTTCATCG at -37 (score 6.1). Genes: SMc20018 (Meso_0266): Sugar ABC transporter, substrate-binding protein; SMc20017 (Meso_0265): Sugar ABC transporter, ATP-binding protein; SMb20016 (Meso_0264): Sugar ABC transporter, inner membrane protein; SMb20015 (Meso_0263): Sugar ABC transporter, inner membrane protein; SMb20014 (Meso_0262): Transcriptional regulator, LacI family; SMb0013 (Meso_0261): Dehydrogenase, putative.
